Organism: Homo sapiens
Source: scConnect, family

Members (4):
FGFR1, FGFR2, FGFR3, FGFR4

Category: Type V RTKs: FGF (fibroblast growth factor) receptor family